OptFlux repository model iVS941: Nucleotides
Organism: Methanosarcina acetivorans C2A
1 reaction and 1 gene.
The model file names no subsystems; reactions are grouped by the subsystem or pathway that their identifiers have in BiGG, VMH, KEGG or MetaCyc, so a group may be only a fragment of its pathway.

- dAMP + dATP <-> 2 dADP in the cytosol. adenylate kinase d form, encoded by MA_RS05715.